Kmt2d (MGI:MGI:2682319)
Organism: Mus musculus
Type: Gene Ontology causal activity model

Annotated activities:
- Kmt2d acts causally upstream of or within in utero embryonic development [mutant phenotype: PMID 16540515]
- Kmt2d acts causally upstream of or within regulation of gene expression [mutant phenotype: PMID 17021013]
- Kmt2d has protein binding; input Ncoa6 [physical interaction: PMID 17021013]
Other statements:
- Kmt2d (part of histone methyltransferase complex) [sequence orthology: GO_REF:0000008]